Reaction: H(+) [side 1] + N(pros)-phospho-L-histidine residue [side 1] + D-sorbitol [side 2] = Protein-Histidines [side 1] + D-mannitol 1-phosphate [side 1]
Mass and charge balanced. Transport between compartments.
Compounds:
- H(+) (MNXM1; mnx:PROTON), H, charge 1, SMILES [H+]
- N(pros)-phospho-L-histidine residue (MNXM726468; chebi:64837), C6H6N3O4P*2, charge -2, SMILES [*]N[C@@H](CC1=CN=CN1P(=O)([O-])[O-])C([*])=O
- D-sorbitol (MNXM736685; chebi:17924), C6H14O6, charge 0, SMILES OC[C@@H](O)[C@@H](O)[C@H](O)[C@@H](O)CO
- Protein-Histidines (MNXM680853; seedM:cpd27934), C6H8N3O*2, charge 1, SMILES [*][NH2+][C@@H](CC1=CNC=N1)C([*])=O
- D-mannitol 1-phosphate (MNXM90126; chebi:61381), C6H13O9P, charge -2, SMILES O=P([O-])([O-])OC[C@@H](O)[C@@H](O)[C@H](O)[C@H](O)CO

The same reaction in each source database:
- ModelSEED: Sorbitol [outside] + PTSH-PHOSPHORYLATED [inside] = D-glucitol 6-phosphate [inside] + Protein-Histidines [inside]

Names: protein-N(pi)-phosphohistidine--D-sorbitol phosphotransferase
EC numbers: 2.7.1.198 (protein-N(pi)-phosphohistidine--D-sorbitol phosphotransferase)
Source identifiers: ModelSEED rxn47348
MetaNetX MNXR187397
